2-Amino-2-deoxy-D-gluconate <=> (2Z,4S,5R)-2-Amino-4,5,6-trihydroxyhex-2-enoate + H2O
KEGG reaction R10773

Equation
2-Amino-2-deoxy-D-gluconate <=> (2Z,4S,5R)-2-Amino-4,5,6-trihydroxyhex-2-enoate + H2O

Compounds
- H2O (C00001, H2O)
- 2-Amino-2-deoxy-D-gluconate (C03752, C6H13NO6)
- (2Z,4S,5R)-2-Amino-4,5,6-trihydroxyhex-2-enoate (C20844, C6H11NO5)

Substrate-product pairs
- 2-Amino-2-deoxy-D-gluconate / (2Z,4S,5R)-2-Amino-4,5,6-trihydroxyhex-2-enoate (RC03273)

Enzymes
- glucosaminate ammonia-lyase (EC 4.3.1.9)

Comment
- PLP-dependent enzyme (see R01544, R10773+R10774+R10775)

Cross-references
- RHEA: 49539
